hsa-miR-448
Organism: Homo sapiens
Identifier: MIMAT0001532

Regulation collected from pathway and interaction resources:
- NFKB1 (Nuclear factor NF-kappa-B p105 subunit) represses transcription of hsa-miR-448 [TransmiR; PMID 20798686]